Caption: Many genes involved in phenylpropanoid metabolism were wound-regulated DEGs. For each biochemical step the number of genes regulated out of total number of clones representing those genes on the TIGR 10-K (version 3) potato cDNA microarray is indicated as a single or cluster of blocks. The colored blocks represent DEGs regulated at 1 hr (grey) and 8 hr (black) or both (checkered). Up-regulated DEGs are indicated by solid arrows and down-regulated DEGs are represented by dotted arrows. For some biochemical steps, enzymes were not represented on the array; no boxes appear at these steps. For complete pathway see Plant Metabolic Network (PMN; pmn.plantcyc.org). PAL, phenylalanine ammonia-lyase; C4H, cinnamic acid 4-hydroxylase; C4L, 4-coumarate-CoA ligase; CCR, cinnamoyl-CoA reductase; CHI, chalcone isomerase; LDOX, Leucoanthocyanidin dioxygenase; CHS, Chalcone synthase; MAT, Malonyltransferase; ASA, Anthranilate synthase alpha; SK, Shikimate kinase; CS, Chorismate synthase; GltS, Glutamate synthase; THT, Tyramine N-hydroxycinnamoyl transferase; C3H, P-coumaroyl shikimate 3'-hydroxylase; CMT, Caffeoyl-CoA O-methyltransferase.
Paper: Microarray Analysis of Tomato’s Early and Late Wound Response Reveals New Regulatory Targets for Leucine Aminopeptidase A . Melissa A. Scranton, et al. PLoS One. 2013;8(10):e77889. PMC3812031, Figure 2
Pathway figure: Microarray Analysis of Tomato’s Early and Late Wound Response Reveals New Regulatory Targets for Leucine Aminopeptidase A
